Bdkrb1 (MGI:MGI:88144)
Organism: Mus musculus
Type: Gene Ontology causal activity model

Annotated activities:
- Bdkrb1 acts causally upstream of or within response to lipopolysaccharide [direct assay: PMID 8602848]
- Bdkrb1 has peptide binding [direct assay: PMID 8602848]